3-chlorobenzaldehyde (cpd22765) in ModelSEED biochemistry

formula C7H5ClO, charge 0, mass 140.0; SMILES O=Cc1cccc(Cl)c1; InChIKey SRWILAKSARHZPR-UHFFFAOYSA-N

MetaCyc CPD-10660

Formed in:
- NAD + 3-chlorobenzyl alcohol <=> NADH + H+ + 3-chlorobenzaldehyde (rxn25928, EC 1.1.1.90)
Consumed in:
- H2O + NAD + 3-chlorobenzaldehyde => NADH + 2 H+ + 3-chlorobenzoate (rxn25930, EC 1.2.1.28)